Dimethoxanate (INN)
KEGG drug D07397

Properties
* Formula: C19H22N2O3S
* Exact mass: 358.1351
* Mol weight: 358.46

Efficacy
* Antitussive

Classification
* Anatomical Therapeutic Chemical (ATC) classification > R RESPIRATORY SYSTEM > R05 COUGH AND COLD PREPARATIONS > R05D COUGH SUPPRESSANTS, EXCL. COMBINATIONS WITH EXPECTORANTS > R05DB Other cough suppressants > R05DB28 Dimethoxanate

Comment
* ATC code: R05DB28
* Chemical structure group: DG01093

Cross-references
* CAS: 477-93-0
* PubChem: 51091733
* LigandBox: D07397
* J-GLOBAL: J6.145J
